One subsystem of Fuentealb2016 - Genome-scale metabolic reconstruction (iPF215) of Piscirickettsia salmonis LF-89 (BioModels MODEL1610250000), a genome-scale metabolic model of Piscirickettsia salmonis: 4 reactions and 3 genes.

- H2O (cpd00001_c0_c) + Pyruvate + ATP → H+ (cpd00067_c0_c) + AMP + Phosphate (cpd00009_c0_c) + Phosphoenolpyruvate in the cytoplasm. ATP:pyruvate,water phosphotransferase (EC 2.7.9.2), encoded by 0000000.0.peg.1042.
- H+ (cpd00067_c0_c) + Acetate + CoA + ATP → Acetyl-CoA + AMP + PPi (cpd00012_c0_c) in the cytoplasm. Acetate:CoA ligase (AMP-forming) (EC 6.2.1.1), encoded by 0000000.0.peg.691.
- D-fructose-6-phosphate + ATP → ADP (cpd00008_c0_c) + D-fructose-1,6-bisphosphate in the cytoplasm. ATP:D-fructose-6-phosphate 1-phosphotransferase (EC 2.7.1.11), encoded by 0000000.0.peg.837.
- H2O (cpd00001_c0_c) + D-fructose-1,6-bisphosphate → D-fructose-6-phosphate + Phosphate (cpd00009_c0_c) in the cytoplasm. degradaci???n fructosa 1.6P, no gene assigned.

Genes: 0000000.0.peg.691, 0000000.0.peg.837, 0000000.0.peg.1042

Subsystem: glicolisis